Kinetic measurements of one enzymatic reaction
Pseudomonas fluorescens: tryptophan 7-halogenase (EC 1.14.19.9), prnA (P95480). Source: New insights into the mechanism of enzymatic chlorination of tryptophan (PMID 18979475).
  forward direction; recombinant; pH 7.2, 30 °C; concentration(L-Tryptophan) 5e-06 to 5e-05 M, Km(L-Tryptophan) 1.71e-05 ± 4.4e-06 M, Vmax 7.167e-13 ± 6.667e-14 mol/s
  forward direction

Reaction: Cl- + H+ + L-Tryptophan + O2 + FADH2 <-> 2 H2O + FAD + 7-Chloro-L-tryptophan (SABIO-RK)
Pathways: Biosynthesis of secondary metabolites; Metabolic pathways; Staurosporine biosynthesis
KEGG Reaction: R09570
MetaNetX Reaction: MNXR172542